Pathway figure: AKT Signaling as a Novel Factor Associated with In Vitro Resistance of Human AML to Gemtuzumab Ozogamicin
Paper: AKT Signaling as a Novel Factor Associated with In Vitro Resistance of Human AML to Gemtuzumab Ozogamicin. David B. Rosen, et al. PLoS One. 2013;8(1):e53518. PMC3539972, F1

Caption: Scheme depicts the presumed mechanism of action of GO in CD33+ AML cells , . Experimentally measured components in our studies are shown in red: CD33 expression levels; drug efflux pump activity; γH2AX (extent of DNA damage); survival signaling pathways (PI3K/AKT, MEK/ERK, and JAK/STAT pathway); and cleaved PARP and cell membrane integrity (apoptosis/cell death).
